# lycopene beta-cyclase
KEGG ortholog K22502
Symbol: crtY
EC: 5.5.1.19

Reactions catalysed:
gamma-Carotene <=> beta-Carotene (R03824)
Lycopene <=> gamma-Carotene (R05341)

Pathways:
Carotenoid biosynthesis (map00906)
Metabolic pathways (map01100)
Biosynthesis of secondary metabolites (map01110)

Modules:
Zeaxanthin biosynthesis, lycopene => beta-carotene => zeaxanthin (M01045)

Functional classification:
Enzymes > 5. Isomerases > 5.5  Intramolecular lyases > 5.5.1  Intramolecular lyases (only sub-subclass identified to date) > 5.5.1.19  lycopene beta-cyclase

Cross-references:
GO: 0045436

References:
Peck RF et al. Identification of a lycopene beta-cyclase required for bacteriorhodopsin biogenesis in the archaeon Halobacterium salinarum. J Bacteriol 184:2889-97 (2002) doi:10.1128/JB.184.11.2889-2897.2002
